EC 3.5.4.1: cytosine deaminase (BRENDA) (part 1 of 5)
Reaction: cytosine + H2O = Uracil + NH3
Class: Hydrolases > Acting on carbon-nitrogen bonds, other than peptide bonds > In cyclic amidines
Synonyms: isocytosine deaminase, cytosine deaminase P, cytosine deaminase S, cytosine deaminase Y, cytosine deaminase I, cytosine deaminase II, CDase, CDA, Cytosine aminohydrolase, Zn2+CDase, CD, APOBEC3G, cytosine deaminase, APOBEC1, CodA protein, yCD, Fca1p, APOBEC3, A3DE, codA, FCY1
BRENDA pathways: pyrimidine metabolism
KEGG pathways: Pyrimidine metabolism
MetaCyc pathways: pyrimidine nucleobases salvage II; pyrimidine ribonucleosides salvage III

Protein in Escherichia coli: studied in [Sakai 1976, Ipata 1971, Sakai 1975a, Sakai 1975b, Yu 1976a, West 1982, Kim 1987a, Porter 1993, Huber 1994, Wei 1996, Erbs 1997, Yu 1998, Kim 1998, Rehemtulla 2004, Mahan 2004a, Mahan 2004b, Khatri 2006, Jung 2007, Hidaka 2007, Hamaji 2007, Kaliberov 2006, Guffey 2007, Shieh 2006, Kaliberov 2007, Song 2006]; studied in [Li 2008, Negroni 2007, Fuchita 2009, Hall 2011, Yata 2011, Mesa-Pereira 2015]; K-12 IFO 3301 [Katsuragi 1986a, Katsuragi 1986b]; Chi 82 [Austin 1992]; enzyme is encoded in codBA operon [Porter 2000]; codA (P25524) [Ireton 2002, Zhang 2007, Chaszczewska-Markowska 2008, Dubeau 2009, Manta 2014, Shao 2015]; gene codA [Liu 2007]; Q6Q8Q1 [You 2009]
Reaction and mechanism in Escherichia coli: cytosine + H2O = uracil + NH3 (substrate binding involves a significant conformational change that sequesters the reaction complex from solvent, active site architecture and substrate binding, catalytic mechanism) [Ireton 2002]
Natural substrates and products in Escherichia coli: cytosine + H2O -> uracil + NH3 [Sakai 1976, Ipata 1971, Sakai 1975a, Sakai 1975b, Yu 1976a, West 1982, Katsuragi 1986a, Katsuragi 1986b, Kim 1987a, Austin 1992, Porter 1993, Huber 1994, Wei 1996, Erbs 1997, Yu 1998, Kim 1998, Khatri 2006, Jung 2007, Zhang 2007, Hidaka 2007, Hamaji 2007, Liu 2007, Chaszczewska-Markowska 2008, Shieh 2006, Song 2006]; cytosine + H2O -> uracil + NH3 [Li 2008, Dubeau 2009, Manta 2014]; enzyme is an important member of the pyrimidine salvage pathway [Ireton 2002]; 5-fluorocytosine + H2O -> 5-fluorouracil + NH3 (recombinant enzyme, combination of cytosine deaminase with uracil phosphoribosyl transferase leads to local and distant bystander effects against RM1 prostate cancer in mice in gene-directed enzyme prodrug therapy, overview) [Khatri 2006]; 5-fluorocytosine + H2O -> 5-fluorouracil + NH3 (recombinant enzyme in transfected cells, cytotoxic effects of the enzyme expressed form the AdLPCD vector, overview) [Jung 2007]; 5-fluorocytosine + H2O -> 5-fluorouracil + NH3 (recombinant fusion enzyme, cytotoxicity could be enhanced by concurrently treating TKglyCD-expressing cells with prodrugs ganclocivir and 5-fluorocytosine, overview) [Zhang 2007]; 5-fluorocytosine + H2O -> 5-fluorouracil + NH3 (recombinant enzyme encoded in an adenoviral vector expressed in murine cancers or human cancer cell lines for prodrug cancer gene therapy, Ad/5HREp-BCD-mediated cytotoxicity under hypoxic conditions, overview) [Liu 2007]; adenovirus-mediated hypoxia-targeting cytosine deaminase gene therapy enhances radiotherapy in tumour xenografts of murine tumors, e.g. in human cervical epithelial adenocarcinoma cell line HeLa and human pancreatic carcinoma cell line MIA PaCa-2, as well as in human colon carcinoma cell lines WiDr and HT29, overview [Liu 2007]; combination of cytosine deaminase suicide gene expression with treatment with antibody against human death receptor DR5 increases cancer cell cytotoxicity, the death receptors are involved in TNF-related factor-induced apoptosis, overview [Kaliberov 2006]; low-dose etoposide enhances telomerase-dependent adenovirus-mediated cytosine deaminase gene therapy through augmentation of adenoviral infection and transgene expression in a syngeneic bladder tumor model, overview [Shieh 2006]; the enzyme is useful in treatment of human ovarian cancer by genetic prodrug activation therapy with procaspase-3 co-expression improving the method, overview [Song 2006]
Natural substrates and products in Escherichia coli: the enzyme is useful in gene therapy of cancers, conjugation of poly-L-lysine to cytosine deaminase improves the efficacy of enzyme/prodrug cancer therapy, e.g. by a 50times higher cellular uptake than that of control molecules in human breast MDA-MB-231 cancer cells and increase stability after uptake into cells, uptake and intracellular distribution, mechanisms, overview [Li 2008]; cytosine + H2O -> uracil + NH3 (treatment of BDIX rat colon cancer cells using the cytosine deaminase/5-fluorocytosine suicide system induces apoptosis, modulation of the proteome, and Hsp90beta phosphorylation, mechanism of the anticancer effect, overview) [Negroni 2007]; 5-fluorocytosine + H2O -> 5-fluorouracil + NH3 (used as negative selection marker system, increased 5-fluorocytosine sensitivity in Streptomyces lividans) [Dubeau 2009]
Substrates and products in Escherichia coli: 5-fluorocytosine + H2O -> 5-fluorouracil + NH3 [West 1982, Katsuragi 1986a, Katsuragi 1986b, Austin 1992, Porter 1993, Yu 1998, Kim 1998, Mahan 2004a, Mahan 2004b, Jung 2007, Zhang 2007, Hidaka 2007, Hamaji 2007, Liu 2007, Shieh 2006, Song 2006, Li 2008, Negroni 2007, Fuchita 2009, You 2009, Yata 2011]; creatinine + H2O -> N-methylhydantoin + NH3 [Kim 1987a, Hall 2011]; 2-thiocytosine + H2O -> 2-thiouracil + NH3 [Porter 2000]; 5-azacytosine + H2O -> 5-azauracil + NH3 [Porter 2000]; 5-fluorocytosine + H2O -> 5-fluorouracil + NH3 (low activity) [Porter 2000, Ireton 2002]; 6-azacytosine + H2O -> 6-azauracil + NH3 [Porter 2000]; cytosine + H2O -> uracil + NH3 (best substrate) [Porter 2000]; creatinine is a poor substrate for Zn2+CDase and apoCDase [Porter 2000]; cytosine + H2O -> uracil + NH3 [Ireton 2002, Mahan 2004a, Mahan 2004b, Negroni 2007, Fuchita 2009, Hall 2011, Yata 2011]; 5-fluorocytosine + H2O -> 5-fluorouracil + NH3 (activation of the prodrug) [Khatri 2006]; 5-fluorocytosine + H2O -> 5-fluorouracil + NH3 (activation of the prodrug to the cytotoxic drug in cancer therapy through the recombinant fusion enzyme cytosine deaminase/uracil phosphoribosyltransferase in human cancer cell lines, overview) [Kaliberov 2006]; 5-fluorocytosine + H2O -> 5-fluorouracil + NH3 (direct inoculation of murine and human brain tumor cell lines, murine neuroblastoma and human glioma cells, with the enzyme transmitted in a recombinant HSV-1 viral oncolytic vector results in cytotoxicity and destruction of cancer cells wth increased cytotoxicity for neighbouring cells, overview) [Guffey 2007]; 5-fluorocytosine + H2O -> 5-fluorouracil + NH3 (activation of the prodrug to the cytotoxic drug in cancer therapy by recombinant enzyme, the cytosine deaminase gene acts as suicide gene leading to increased 5-fluorouracil-mediated murine colorectal cancer cell killing, liposomal formulation of substrate 5-fluorocytosine using dipalmitoylphopshatidylcholine and cholesterol in a 1:1 ratio, overview) [Chaszczewska-Markowska 2008]; 5-fluorocytosine + H2O -> 5-fluorouracil + NH3 (gene-directed enzyme prodrug therapy (GDEPT) with free and liposomal 5-fluorocytosine (5-FC), antitumor effects of liposomal 5-fluorocytosine (5-FC) increased if compared to free prodrug) [Chaszczewska-Markowska 2008]; 5-fluorocytosine + H2O -> 5-fluorouracil + NH3 (activation of the prodrug to the cytotoxic drug in cancer therapy by recombinant adenoviral vector expressed enzyme in human glioma cells, leads to increased 5-fluorouracil-mediated cell killing, overview) [Kaliberov 2007]
Substrates and products in Escherichia coli: 3-oxauracil + H2O -> malonate semialdehyde + CO2 + NH3 [Hall 2011]; isocytosine + H2O -> ? [Hall 2011]
Metals and ions in Escherichia coli: CaCl2 (1 mM, relative activity 111%) [Katsuragi 1986b]; MnCl2 (1 mM, relative activity 113%) [Katsuragi 1986b]; Fe2+ (catalytically essential divalent metal ion) [Austin 1992]; Co2+ (Mn2+ reconstitutes apoenzyme after removal of Fe2+) [Porter 1993]; Fe2+ [Porter 1993, Kim 1998]; MnCl2 (Mn2+ reconstitutes apoenzyme after removal of Fe2+) [Porter 1993]; Zn2+ (Mn2+ reconstitutes apoenzyme after removal of Fe2+) [Porter 1993]; Fe2+ (bound to the enzyme, very rapid complex formation) [Porter 2000]; Zn2+ (bound to the enzyme, below 0.2 mol per mol of subunit, reconstitution of apoenzyme) [Porter 2000]; Fe2+ (bound to the active site, the metal ion coordinates a hydroxyl nucleophile, binding structure, overview) [Ireton 2002]; Zn2+ (enzyme bound, binding structure, overview) [Ireton 2002]; Iron (the enzyme contains 0.20 equivalents of Fe) [Hall 2011]; Zinc (the enzyme contained 0.56 equivalents of Zn) [Hall 2011]; Zn2+ (dependent on) [Manta 2014]
Activators (+) in Escherichia coli: L-amino acids [Yu 1976a, Katsuragi 1986b]; L-aspartic acid [Yu 1976a]; L-Glutamic acid [Yu 1976a]; L-glutamine [Yu 1976a]; L-histidine [Yu 1976a]; L-hydroxyproline [Yu 1976a]; D-alanine (1 mM, relative activity 120%) [Katsuragi 1986b]; D-threonine (1 mM, relative activity 120%) [Katsuragi 1986b]; DL-alpha-amino-n-butyric acid (1 mM, relative activity 140%) [Katsuragi 1986b]; DL-homoserine (1 mM, relative activity 110%) [Katsuragi 1986b]; DL-isoleucine (1 mM, relative activity 130%) [Katsuragi 1986b]; DL-methionine (1mM, relative activity 140%) [Katsuragi 1986b]; EDTA (1 mM, relative activity 101%) [Katsuragi 1986b]; glycine (1 mM, relative activity 130%) [Katsuragi 1986b]; L-aspartic acid (1 mM, relative activity 130%) [Katsuragi 1986b]; L-Glutamic acid (1 mM, relative activity 120%) [Katsuragi 1986b]; L-glutamine (1 mM, relative activity 130%) [Katsuragi 1986b]; L-histidine (1 mM, relative activity 120%) [Katsuragi 1986b]; L-hydroxyproline (1 mM, relative activity 120%) [Katsuragi 1986b]; L-isoleucine (1 mM, relative activity 130%) [Katsuragi 1986b]; L-leucine (1 mM, relative activity 120%) [Katsuragi 1986b]; L-ornithine (1 mM, relative activity 120%) [Katsuragi 1986b]; L-phenylalanine (1 mM, relative activity 140%) [Katsuragi 1986b]; L-serine (1 mM, relative activity 140%) [Katsuragi 1986b]; L-threonine (1 mM, relative activity 120%) [Katsuragi 1986b]; L-valine (1 mM, relative activity 120%) [Katsuragi 1986b]; low-dose etoposide enhances telomerase-dependent adenovirus-mediated cytosine deaminase gene therapy through augmentation of adenoviral infection and transgene expression in a syngeneic bladder tumor model, overview [Shieh 2006]; conjugation of poly-L-lysine to cytosine deaminase improves the efficacy of enzyme/prodrug cancer therapy, e.g. by a 50times higher cellular uptake than that of control molecules in human breast MDA-MB-231 cancer cells and increase stability after uptake into cells, uptake and intracellular distribution, mechanisms, overview [Li 2008]
Inhibitors (-) in Escherichia coli: Cu2+ [Yu 1976a, West 1982, Katsuragi 1986b, Yu 1998, Kim 1998]; Hg2+ [Yu 1976a, Katsuragi 1986b, Yu 1998, Kim 1998]; Zn2+ [Yu 1976a, West 1982]; Ag+ [Katsuragi 1986b]; Hg(CH3COO)2 [Katsuragi 1986b]; Hg+ [Katsuragi 1986b]; Mersalyl acid [Katsuragi 1986b]; p-chloromercuribenzoic acid [Katsuragi 1986b, Yu 1998, Kim 1998]; p-chloromercuriphenylsulfonic acid [Katsuragi 1986b]; Cu2+ (Fe2+CDase) [Porter 1993]; H2O2 (only Fe2+CDase, Mn2+CDase, Co2+CDase and Zn2+CDase are not inhibited) [Porter 1993]; o-phenanthroline [Porter 1993, Yu 1998, Kim 1998]; Zn2+ (Fe2+CDase) [Porter 1993]; o-phenanthroline (removes Fe2+ from the Fe2+CDase to give the apoenzyme, cause of loss in activity, reversible by Fe2+ addition, poor effect on Zn2+CDase) [Porter 2000]; 5-fluoro-4-(S)-hydroxyl-3,4-dihydropyrimidine (mechanism-based inhibitor) [Mahan 2004b]; ganciclovir [Zhang 2007]; phosphonocytosine [Hall 2011]
Ki in Escherichia coli: 0.000052 mM for phosphonocytosine (pH 8.5, 30°C) [Hall 2011]
IC50 in Escherichia coli: 0.6 mM for ganciclovir (37°C, recombinant fusion protein HSV-1TKglyCD) [Zhang 2007]
KM in Escherichia coli: 0.22 mM for cytosine [Porter 1993]; pre-steady-state and steady-state kinetics and thermodynamics of cytosine substrate binding to apoenzyme and Zn2+-holoenzyme [Porter 2000]; 0.1 mM for 2-thiocytosine (pH 7.5, 25°C, CDase) [Porter 2000]; 0.109 mM for 2-thiocytosine (pH 7.5, 25°C, Zn2+CDase) [Porter 2000]; 0.12 mM for 5-Azacytosine (pH 7.5, 25°C, CDase) [Porter 2000]; 0.2 mM for cytosine (pH 7.5, 25°C, CDase) [Porter 2000]; 0.2 mM for cytosine (pH 7.5, 25°C, Zn2+CDase) [Porter 2000]; 0.36 mM for 5-Azacytosine (pH 7.5, 25°C, Zn2+CDase) [Porter 2000]; 1.02 mM for 6-azacytosine (pH 7.5, 25°C, Zn2+CDase) [Porter 2000]; 1.6 mM for 6-azacytosine (pH 7.5, 25°C, CDase) [Porter 2000]; 1.7 mM for 5-fluorocytosine (pH 7.5, 25°C, CDase) [Porter 2000]; 11.2 mM for 5-fluorocytosine (pH 7.5, 25°C, Zn2+CDase) [Porter 2000]; 0.2 mM for cytosine (pH 7.5, 37°C, wild-type) [Mahan 2004a]; 0.2 mM for cytosine (pH 7.5, 37°C, mutant F316A) [Mahan 2004a]; 0.7 mM for cytosine (pH 7.5, 37°C, mutant H312A) [Mahan 2004a]; 0.8 mM for cytosine (pH 7.5, 37°C, mutant P318A) [Mahan 2004a]; 2.1 mM for 5-fluorocytosine (pH 7.5, 37°C, mutant F316A) [Mahan 2004a]; 2.2 mM for cytosine (pH 7.5, 37°C, mutant D314A) [Mahan 2004a]; 2.8 mM for 5-fluorocytosine (pH 7.5, 37°C, mutant D314A) [Mahan 2004a]; 3.3 mM for 5-fluorocytosine (pH 7.5, 37°C, wild-type) [Mahan 2004a]; 0.2 mM for cytosine (wild-type, pH 7.5, 37°C) [Mahan 2004b]; 0.3 mM for cytosine (mutant D314G, pH 7.5, 37°C) [Mahan 2004b]; 1 mM for cytosine (mutant D314S, pH 7.5, 37°C) [Mahan 2004b]; 2.2 mM for cytosine (mutant D314A, pH 7.5, 37°C) [Mahan 2004b]; 2.8 mM for 5-fluorocytosine (mutant D314A, pH 7.5, 37°C) [Mahan 2004b]; 3.3 mM for 5-fluorocytosine (wild-type, pH 7.5, 37°C) [Mahan 2004b]; 6.6 mM for 5-fluorocytosine (mutant D314S, pH 7.5, 37°C) [Mahan 2004b]; 10.9 mM for 5-fluorocytosine (mutant D314G, pH 7.5, 37°C) [Mahan 2004b]; the kinetics of the enzyme associated with poly-L-lysine derivatives are very similar to the wild-type enzyme kinetics, overview [Li 2008]; 0.19 mM for cytosine (pH 7.5, 25°C, wild-type enzyme) [Li 2008]; 3.9 mM for 5-fluorocytosine (pH 7.5, 25°C, wild-type enzyme) [Li 2008]; 0.46 mM for cytosine (wild type enzyme, pH and temperature not specified in the publication) [Fuchita 2009]; 1.65 mM for cytosine (mutant enzyme D314E/F316L/D317G, pH and temperature not specified in the publication) [Fuchita 2009]; 3.16 mM for cytosine (mutant enzyme V315L/F316V/D317G, pH and temperature not specified in the publication) [Fuchita 2009]
KM in Escherichia coli: 3.76 mM for 5-fluorocytosine (wild type enzyme, pH and temperature not specified in the publication) [Fuchita 2009]; 4.9 mM for cytosine (mutant enzyme V152A/F316C/D317G, pH and temperature not specified in the publication) [Fuchita 2009]; 6.73 mM for 5-fluorocytosine (mutant enzyme D314E/F316L/D317G, pH and temperature not specified in the publication) [Fuchita 2009]; 7.55 mM for 5-fluorocytosine (mutant enzyme V315L/F316V/D317G, pH and temperature not specified in the publication) [Fuchita 2009]; 12.69 mM for 5-fluorocytosine (mutant enzyme V152A/F316C/D317G, pH and temperature not specified in the publication) [Fuchita 2009]; 0.25 mM for cytosine (mutant H246Q, pH 8.5, 30°C) [Hall 2011]; 0.46 mM for isocytosine (wild-type, pH 8.5, 30°C) [Hall 2011]; 0.85 mM for 3-oxauracil (mutant E217A, pH 8.5, 30°C) [Hall 2011]; 0.97 mM for cytosine (wild-type, pH 8.5, 30°C) [Hall 2011]; 1.9 mM for cytosine (mutant D313N, pH 8.5, 30°C) [Hall 2011]; 4.1 mM for 3-oxauracil (wild-type, pH 8.5, 30°C) [Hall 2011]; 25 mM for creatinine (wild-type, pH 8.5, 30°C) [Hall 2011]; 0.26 mM for 5-fluorocytosine (pH 7.3, 37°C) [Yata 2011]; 1.82 mM for cytosine (pH 7.3, 37°C) [Yata 2011]
kcat in Escherichia coli: 0.65 s-1 for 5-Azacytosine (pH 7.5, 25°C, Zn2+CDase) [Porter 2000]; 2.27 s-1 for 2-thiocytosine (pH 7.5, 25°C, Zn2+CDase) [Porter 2000]; 2.68 s-1 for 5-Azacytosine (pH 7.5, 25°C, CDase) [Porter 2000]; 5.4 s-1 for 6-azacytosine (pH 7.5, 25°C, Zn2+CDase) [Porter 2000]; 5.5 s-1 for 5-fluorocytosine (pH 7.5, 25°C, Zn2+CDase) [Porter 2000]; 16 s-1 for 5-fluorocytosine (pH 7.5, 25°C, CDase) [Porter 2000]; 22.3 s-1 for 2-thiocytosine (pH 7.5, 25°C, CDase) [Porter 2000]; 26.4 s-1 for cytosine (pH 7.5, 25°C, Zn2+CDase) [Porter 2000]; 185 s-1 for cytosine (pH 7.5, 25°C, CDase) [Porter 2000]; 186 s-1 for 6-azacytosine (pH 7.5, 25°C, CDase) [Porter 2000]; 74.3 s-1 for 5-fluorocytosine (pH 7.5, 37°C, mutant F316A) [Mahan 2004a]; 75.6 s-1 for 5-fluorocytosine (pH 7.5, 37°C, wild-type) [Mahan 2004a]; 104 s-1 for cytosine (pH 7.5, 37°C, mutant D314A) [Mahan 2004a]; 137.4 s-1 for 5-fluorocytosine (pH 7.5, 37°C, mutant D314A) [Mahan 2004a]; 165 s-1 for cytosine (pH 7.5, 37°C, wild-type) [Mahan 2004a]; 189 s-1 for cytosine (pH 7.5, 37°C, mutant H312A) [Mahan 2004a]; 1030 s-1 for cytosine (pH 7.5, 37°C, mutant P318A) [Mahan 2004a]; 2286 s-1 for cytosine (pH 7.5, 37°C, mutant F316A) [Mahan 2004a]; 36.8 s-1 for cytosine (mutant D314G, pH 7.5, 37°C) [Mahan 2004b]; 75.6 s-1 for 5-fluorocytosine (wild-type, pH 7.5, 37°C) [Mahan 2004b]; 97.7 s-1 for 5-fluorocytosine (mutant D314G, pH 7.5, 37°C) [Mahan 2004b]; 104 s-1 for cytosine (mutant D314A, pH 7.5, 37°C) [Mahan 2004b]; 137 s-1 for 5-fluorocytosine (mutant D314A, pH 7.5, 37°C) [Mahan 2004b]; 165 s-1 for cytosine (wild-type, pH 7.5, 37°C) [Mahan 2004b]; 233 s-1 for 5-fluorocytosine (mutant D314S, pH 7.5, 37°C) [Mahan 2004b]; 279 s-1 for cytosine (mutant D314S, pH 7.5, 37°C) [Mahan 2004b]; 71 s-1 for 5-fluorocytosine (pH 7.5, 25°C, wild-type enzyme) [Li 2008]; 185 s-1 for cytosine (pH 7.5, 25°C, wild-type enzyme) [Li 2008]; 1.69 s-1 for cytosine (mutant enzyme V152A/F316C/D317G, pH and temperature not specified in the publication) [Fuchita 2009]; 2.13 s-1 for cytosine (mutant enzyme D314E/F316L/D317G, pH and temperature not specified in the publication) [Fuchita 2009]; 2.98 s-1 for cytosine (mutant enzyme V315L/F316V/D317G, pH and temperature not specified in the publication) [Fuchita 2009]; 19.71 s-1 for 5-fluorocytosine (wild type enzyme, pH and temperature not specified in the publication) [Fuchita 2009]; 49.68 s-1 for cytosine (wild type enzyme, pH and temperature not specified in the publication) [Fuchita 2009]
kcat in Escherichia coli: 83.68 s-1 for 5-fluorocytosine (mutant enzyme D314E/F316L/D317G, pH and temperature not specified in the publication) [Fuchita 2009]; 101.7 s-1 for 5-fluorocytosine (mutant enzyme V152A/F316C/D317G, pH and temperature not specified in the publication) [Fuchita 2009]; 115.2 s-1 for 5-fluorocytosine (mutant enzyme V315L/F316V/D317G, pH and temperature not specified in the publication) [Fuchita 2009]; 0.0075 s-1 for cytosine (mutant D313N, pH 8.5, 30°C) [Hall 2011]; 0.18 s-1 for 3-oxauracil (mutant E217A, pH 8.5, 30°C) [Hall 2011]; 0.18 s-1 for cytosine (mutant H246Q, pH 8.5, 30°C) [Hall 2011]; 2.3 s-1 for 3-oxauracil (wild-type, pH 8.5, 30°C) [Hall 2011]; 5.1 s-1 for isocytosine (wild-type, pH 8.5, 30°C) [Hall 2011]; 5.6 s-1 for creatinine (wild-type, pH 8.5, 30°C) [Hall 2011]; 132 s-1 for cytosine (wild-type, pH 8.5, 30°C) [Hall 2011]
kcat/KM in Escherichia coli: 0.35 mM-1 s-1 for cytosine (mutant enzyme V152A/F316C/D317G, pH and temperature not specified in the publication) [Fuchita 2009]; 0.94 mM-1 s-1 for cytosine (mutant enzyme V315L/F316V/D317G, pH and temperature not specified in the publication) [Fuchita 2009]; 1.29 mM-1 s-1 for cytosine (mutant enzyme D314E/F316L/D317G, pH and temperature not specified in the publication) [Fuchita 2009]; 5.24 mM-1 s-1 for 5-fluorocytosine (wild type enzyme, pH and temperature not specified in the publication) [Fuchita 2009]; 8.02 mM-1 s-1 for 5-fluorocytosine (mutant enzyme V152A/F316C/D317G, pH and temperature not specified in the publication) [Fuchita 2009]; 12.44 mM-1 s-1 for 5-fluorocytosine (mutant enzyme D314E/F316L/D317G, pH and temperature not specified in the publication) [Fuchita 2009]; 15.27 mM-1 s-1 for 5-fluorocytosine (mutant enzyme V315L/F316V/D317G, pH and temperature not specified in the publication) [Fuchita 2009]; 106.8 mM-1 s-1 for cytosine (wild type enzyme, pH and temperature not specified in the publication) [Fuchita 2009]; 0.004 mM-1 s-1 for cytosine (mutant D313N, pH 8.5, 30°C) [Hall 2011]; 0.21 mM-1 s-1 for 3-oxauracil (mutant E217A, pH 8.5, 30°C) [Hall 2011]; 0.22 mM-1 s-1 for creatinine (wild-type, pH 8.5, 30°C) [Hall 2011]; 0.56 mM-1 s-1 for 3-oxauracil (wild-type, pH 8.5, 30°C) [Hall 2011]; 0.72 mM-1 s-1 for cytosine (mutant H246Q, pH 8.5, 30°C) [Hall 2011]; 11 mM-1 s-1 for isocytosine (wild-type, pH 8.5, 30°C) [Hall 2011]; 140 mM-1 s-1 for cytosine (wild-type, pH 8.5, 30°C) [Hall 2011]
Specific activity in Escherichia coli: 3.1 µmol/min/mg [Ipata 1971]; 0.62 µmol/min/mg [Sakai 1975b]; 0.69 µmol/min/mg [Katsuragi 1986a]; 9.8 µmol/min/mg [Katsuragi 1986b]; 2 µmol/min/mg (+ 0.025 mM Cu(C2H3O2)) [Porter 1993]; 2.6 µmol/min/mg (+ 0.025 mM HgCl2) [Porter 1993]; 2.6 µmol/min/mg (+ 0.025 mM Pb(C2H3O2)) [Porter 1993]; 2.7 µmol/min/mg (+ 0.025 mM CrCl2) [Porter 1993]; 2.9 µmol/min/mg (apoCDase, + 0.025 SnCl2) [Porter 1993]; 3.1 µmol/min/mg (+ 0.025 mM Cu(C2H3O2)) [Porter 1993]; 3.2 µmol/min/mg (+ 0.025 mM CaCl2) [Porter 1993]; 4 µmol/min/mg (+ 0.025 mM NiCl2, additional incubation with 0.025 mM Fe2+) [Porter 1993]; 5.6 µmol/min/mg (+ 0.025 mM NiCl2) [Porter 1993]; 8.3 µmol/min/mg (+ 0.025 mM Pb(C2H3O2), additional incubation of 0.025 mM Fe2+) [Porter 1993]; 11 µmol/min/mg (+ 0.025 mM HgCl2, additional incubation with 0.025 mM Fe2+) [Porter 1993]; 12 µmol/min/mg (+ 0.025 mM Zn(C2H3O2), additional incubation with 0.025 mM Fe2+) [Porter 1993]; 13 µmol/min/mg (+ 0.025 mM Zn(C2H3O2)) [Porter 1993]; 21 µmol/min/mg (+ 0.025 mM CoSO4, additional incubation with 0.025 mM Fe2+) [Porter 1993]; 26 µmol/min/mg (+ 0.025 mM CoSO4) [Porter 1993]; 27 µmol/min/mg [Porter 1993]; 45 µmol/min/mg (+ 0.025 mM MnSO4) [Porter 1993]; 62 µmol/min/mg (+ 0.025 mM MnSO4, additional incubation with 0.025 mM Fe2+) [Porter 1993]; 65 µmol/min/mg (+ 0.025 mM FeSO4, additional incubation with 0.025 mM Fe2+) [Porter 1993]; 87 µmol/min/mg (+ 0.025 mM FeSO4) [Porter 1993]; 87 µmol/min/mg (+ 0.025 mM CrCl2, additional incubation with 0.025 mM Fe2+) [Porter 1993]; 87 µmol/min/mg (apoCDase, additional incubation with 0.025 mM Fe2+) [Porter 1993]; 88 µmol/min/mg (+ 0.025 mM CaCl2, additional incubation with 0.025 mM Fe2+) [Porter 1993]; 94 µmol/min/mg (+ 0.025 SnCl2, additional incubation with 0.025 mM Fe2+) [Porter 1993]; incubation of transfected cells increasing concentrations of free or liposomal 5-fluorocytosine (5-FC) for 72 h, effectivness gene-directed enzyme prodrug therapy (GDEPT) tested in mice transplantated with MC-38 tumor cells, survival times of mice bearing tumors, local concentration and toxicity of liposomal prodrug in different organs, enhancement of antitumor effects by liposomal form of 5-fluorocytosine (5-FC) [Chaszczewska-Markowska 2008]; 58 µmol/min/mg (wild-type enzyme, substrate 5-fluorocytosine) [Li 2008]; 144 µmol/min/mg (wild-type enzyme, substrate cytosine) [Li 2008]; cytosine deaminase of Escherichia coli used as a negative selection marker in Streptomyces, can be applied for any actinobacterial species naturally resistant to 5-fluorocytosine while sensitive to 5-fluorouracil, valuable addition to the actinobacterial genetic toolbox [Dubeau 2009]
Variants in Escherichia coli: construction of secreted form of enzyme by fusion with pre-prosegment of human tissue plasminogen activator. Secreted enzyme temporarily spares transduced cells and enhanced accumulation of extracellular 5-fluorouracil. Tumors expressing the secreted enzyme have an improved response to 5-fluorocytosine treatment compared to tumors expressing intracellular enzyme [Rehemtulla 2004]; D314A (11fold increase in KM-value with cytosine, decrease in KM-value with 5-fluorocytosine) [Mahan 2004a]; F310A (no activity with cytosine) [Mahan 2004a]; F316A (KM-value with cytosine similar to wild-type, decrease in KM-value with 5-fluorocytosine) [Mahan 2004a]; G311A (no activity with cytosine) [Mahan 2004a]; H312A (3fold increase in KM-value with cytosine) [Mahan 2004a]; P318A (4fold increase in KM-value with cytosine) [Mahan 2004a]; V315A (no activity with cytosine) [Mahan 2004a]; D314A (impaired catalytic efficiency for cytosine, improved catalytic efficiency for 5-fluorocytosine) [Mahan 2004b]; D314G (impaired catalytic efficiency) [Mahan 2004b]; D314S (impaired catalytic efficiency) [Mahan 2004b]; construction of a fusion gene using cytosine deaminase in combination with uracil phosphoribosyl transferase, the product of the suicide gene, CDUPRT, converts the prodrug, 5-fluorocytosine, into 5-fluorouracil and other cytotoxic metabolites that kill both CDUPRT-expressing and surrounding cells, via a bystander effect, in pseudo-metastates in mouse tissues, tissue-specifix effects, overview [Khatri 2006]; construction of a replication-incompetent vector, i.e. AdLPCD vector, comprising the cytosine deaminase gene and the L-plastin promoter, which regulates the expression of transgenes [Jung 2007]; construction of a fusion protein HSV-1TKglyCD combining Herpes simplex virus type-1 thymidine kinase, HSV-1TK, and Escherichia coli cytosine deaminase, CD, with screening for the optimal suitable linker peptide, molecular modeling, overview [Zhang 2007]; expression of recombinant cytosine deaminase activity in Bifidobacterium breve I-53-8w is eefective in tumor-targeting enzyme/prodrug therapy in rats, phenotype, overview [Hidaka 2007]; expression of recombinant cytosine deaminase activity in Bifidobacterium longum results in and strong enhancement of tumor-targeting enzyme/prodrug therapy in human cells, overview [Hamaji 2007]; adenovirus-mediated hypoxia-targeting cytosine deaminase gene therapy enhances radiotherapy in tumour xenografts, overview [Liu 2007]

References:
[Sakai 1976] Sakai, T.; Yu, T.; Omata, S. Distribution of enzymes related to cytidine degradation in bacteria (1976), Agric. Biol. Chem., 40, 1893-1895.
[Ipata 1971] Ipata, P.L.; Marmocchi, F.; Magni, G.; Felicioli, R.; Polidoro, G. Baker's yeast cytosine deaminase. Some enzymic properties and allosteric inhibition by nucleosides and nucleotides (1971), Biochemistry, 10, 4270-4276.
[Sakai 1975a] Sakai, T.; Yu, T.; Tabe, H.; Omata, S. Purification of cytosine deaminase from Serratia marcescens (1975), Agric. Biol. Chem., 39, 1623-1629.
[Sakai 1975b] Sakai, T.; Yu, T.; Taniguchi, K.; Omata, S. Purification of cytosine deaminase from Pseudomonas aureofaciens (1975), Agric. Biol. Chem., 39, 2015-2020.
[Yu 1976a] Yu, T.; Sakai, T.; Omata, S. Kinetic properties of cytosine deaminase from Serratia marcescens (1976), Agric. Biol. Chem., 40, 543-549.
[West 1982] West, T.P.; Shanley, M.S.; O'Donovan, G.A. Purification and some properties of cytosine deaminase from Salmonella typhimurium (1982), Biochim. Biophys. Acta, 791, 251-258.
[Katsuragi 1986a] Katsuragi, T.; Sakai, T.; Tonomura, K. Affinity chromatography of cytosine deaminase from Escherichia coli with immobilized pyrimidine compounds (1986), Agric. Biol. Chem., 50, 1713-1719.
[Katsuragi 1986b] Katsuragi, T.; Sakai, T.; Matsumoto, K.; Tonomura, K. Cytosine deaminase from Escherichia coli-production, purification and some characteristics (1986), Agric. Biol. Chem., 50, 1721-1730.
[Kim 1987a] Kim, J.M.; Shimizu, S.; Yamada, H. Cytosine deaminase that hydrolyzes creatinine to N-methylhydantoin in various cytosine deaminase-forming microorganisms (1987), Arch. Microbiol., 147, 58-63.
[Austin 1992] Austin, E.A.; Huber, B.E. A first step in the development of gene therapy for colorectal carcinoma: Clonig, sequencing, and expression of Escherichia coli cytosine deaminase (1992), Mol. Pharmacol., 43, 380-387.
[Porter 1993] Porter, D.J.T.; Austin, E.A. Cytosine deaminase the roles of divalent metal ions in catalysis (1993), J. Biol. Chem., 268, 24005-24011.
[Huber 1994] Huber, B.E.; Austin, E.A.; Richards, C.A.; Davis, S.T.; Good, S.S. Metabolism of 5-fluorocytosine to 5-fluorouracil in human colorectal tumor cells transduced with the cytosine deaminase gene: Significant antitumor effects when only a small percentage of tumor cells express cytosine deaminase (1994), Proc. Natl. Acad. Sci. USA, 91, 8302-8306.
[Wei 1996] Wei, K.; Huber, B.E. Cytosine deaminase gene as a positive selection marker (1996), J. Biol. Chem., 271, 3812-3816.
[Erbs 1997] Erbs, P.; Exinger, F.; Jund, R. Characterization of the Saccharomyces cerevisiae FCY1 gene encoding cytosine deaminase and its homologue FCA1 of Candida albicans (1997), Curr. Genet., 31, 1-6.
[Yu 1998] Yu, T.S.; Kim, J.; Kim, H.S. Chemical modification of cytosine deaminase from Aspergillus fumigatus (1998), J. Microbiol., 36, 39-42.
[Kim 1998] Kim, T.H.; Yu, T.S. Chemical modification of extracellular cytosine deaminase from Chromobacterium violaceum YK 391 (1998), J. Microbiol. Biotechnol., 8, 581-587.
[Porter 2000] Porter, D.J.T. Escherichia coli cytosine deaminase: the kinetics and thermodynamics for binding of cytosine to the apoenzyme and the Zn2+ holoenzyme are similar (2000), Biochim. Biophys. Acta, 1476, 239-252.
[Ireton 2002] Ireton, G.C.; McDermott, G.; Black, M.E.; Stoddard, B.L. The structure of Escherichia coli cytosine deaminase (2002), J. Mol. Biol., 315, 687-697.
[Rehemtulla 2004] Rehemtulla, A.; Hamstra, D.A.; Kievit, E.; Davis, M.A.; Ng, E.Y.; Dornfeld, K.; Lawrence, T.S. Extracellular expression of cytosine deaminase results in increased 5-FU production for enhanced enzyme/prodrug therapy (2004), Anticancer Res., 24, 1393-1399.
[Mahan 2004a] Mahan, S.D.; Ireton, G.C.; Stoddard, B.L.; Black, M.E. Alanine-scanning mutagenesis reveals a cytosine deaminase mutant with altered substrate preference (2004), Biochemistry, 43, 8957-8964.
[Mahan 2004b] Mahan, S.D.; Ireton, G.C.; Knoeber, C.; Stoddard, B.L.; Black, M.E. Random mutagenesis and selection of Escherichia coli cytosine deaminase for cancer gene therapy (2004), Protein Eng. Des. Sel., 17, 625-633.
[Khatri 2006] Khatri, A.; Zhang, B.; Doherty, E.; Chapman, J.; Ow, K.; Pwint, H.; Martiniello-Wilks, R.; Russell, P.J. Combination of cytosine deaminase with uracil phosphoribosyl transferase leads to local and distant bystander effects against RM1 prostate cancer in mice (2006), J. Gene Med., 8, 1086-1096.
[Jung 2007] Jung, K.; Kim, S.; Lee, K.; Kim, C.; Chung, I. Cytotoxic effect of a replication-incompetent adenoviral vector with cytosine deaminase gene driven by L-plastin promoter in hepatocellular carcinoma cells (2007), Arch. Pharm. Res., 30, 770-777.
[Zhang 2007] Zhang, J.; Wang, Z.; Wei, F.; Qiu, W.; Zhang, L.; Huang, Q. Computational modeling and functional analysis of Herpes simplex virus type-1 thymidine kinase and Escherichia coli cytosine deaminase fusion protein (2007), Biochem. Biophys. Res. Commun., 360, 46-50.
[Hidaka 2007] Hidaka, A.; Hamaji, Y.; Sasaki, T.; Taniguchi, S.; Fujimori, M. Exogenous cytosine deaminase gene expression in Bifidobacterium breve I-53-8w for tumor-targeting enzyme/prodrug therapy (2007), Biosci. Biotechnol. Biochem., 71, 2921-2926.
[Hamaji 2007] Hamaji, Y.; Fujimori, M.; Sasaki, T.; Matsuhashi, H.; Matsui-Seki, K.; Shimatani-Shibata, Y.; Kano, Y.; Amano, J.; Taniguchi, S. Strong enhancement of recombinant cytosine deaminase activity in Bifidobacterium longum for tumor-targeting enzyme/prodrug therapy (2007), Biosci. Biotechnol. Biochem., 71, 874-883.
[Liu 2007] Liu, J.; Harada, H.; Ogura, M.; Shibata, T.; Hiraoka, M. Adenovirus-mediated hypoxia-targeting cytosine deaminase gene therapy enhances radiotherapy in tumour xenografts (2007), Br. J. Cancer, 96, 1871-1878.
[Kaliberov 2006] Kaliberov, S.A.; Chiz, S.; Kaliberova, L.N.; Krendelchtchikova, V.; Della Manna, D.; Zhou, T.; Buchsbaum, D.J. Combination of cytosine deaminase suicide gene expression with DR5 antibody treatment increases cancer cell cytotoxicity (2006), Cancer Gene Ther., 13, 203-214.
[Guffey 2007] Guffey, M.B.; Parker, J.N.; Luckett, W.S.; Gillespie, G.Y.; Meleth, S.; Whitley, R.J.; Markert, J.M. Engineered herpes simplex virus expressing bacterial cytosine deaminase for experimental therapy of brain tumors (2007), Cancer Gene Ther., 14, 45-56.
[Chaszczewska-Markowska 2008] Chaszczewska-Markowska, M.; Stebelska, K.; Sikorski, A.; Madej, J.; Opolski, A.; Ugorski, M. Liposomal formulation of 5-fluorocytosine in suicide gene therapy with cytosine deaminase - for colorectal cancer (2008), Cancer Lett., 262, 164-172.
[Shieh 2006] Shieh, G.S.; Shiau, A.L.; Yo, Y.T.; Lin, P.R.; Chang, C.C.; Tzai, T.S.; Wu, C.L. Low-dose etoposide enhances telomerase-dependent adenovirus-mediated cytosine deaminase gene therapy through augmentation of adenoviral infection and transgene expression in a syngeneic bladder tumor model (2006), Cancer Res., 66, 9957-9966.
[Kaliberov 2007] Kaliberov, S.A.; Markert, J.M.; Gillespie, G.Y.; Krendelchtchikova, V.; Della Manna, D.; Sellers, J.C.; Kaliberova, L.N.; Black, M.E.; Buchsbaum, D.J. Mutation of Escherichia coli cytosine deaminase significantly enhances molecular chemotherapy of human glioma (2007), Gene Ther., 14, 1111-1119.
[Song 2006] Song, Y.; Kong, B.; Ma, D.; Qu, X.; Jiang, S. Procaspase-3 enhances the in vitro effect of cytosine deaminase-thymidine kinase disuicide gene therapy on human ovarian cancer (2006), Int. J. Gynecol. Cancer, 16, 156-164.
[Li 2008] Li, C.; Wildes, F.; Winnard, P.; Artemov, D.; Penet, M.F.; Bhujwalla, Z.M. Conjugation of poly-L-lysine to bacterial cytosine deaminase improves the efficacy of enzyme/prodrug cancer therapy (2008), J. Med. Chem., 51, 3572-3582.
[Negroni 2007] Negroni, L.; Samson, M.; Guigonis, J.M.; Rossi, B.; Pierrefite-Carle, V.; Baudoin, C. Treatment of colon cancer cells using the cytosine deaminase/5-fluorocytosine suicide system induces apoptosis, modulation of the proteome, and Hsp90beta phosphorylation (2007), Mol. Cancer Ther., 6, 2747-2756.
[Dubeau 2009] Dubeau, M.; Ghinet, M.G.; Jacques, P.; Clermont, N.; Beaulieu, C.; Brzezinski, R. Cytosine deaminase as a negative selection marker for gene disruption and replacement in the genus Streptomyces and other actinobacteria (2009), Appl. Environ. Microbiol., 75, 1211-1214.
[Fuchita 2009] Fuchita, M.; Ardiani, A.; Zhao, L.; Serve, K.; Stoddard, B.L.; Black, M.E. Bacterial cytosine deaminase mutants created by molecular engineering show improved 5-fluorocytosine-mediated cell killing in vitro and in vivo (2009), Cancer Res., 69, 4791-4799.
[You 2009] You, M.H.; Kim, W.J.; Shim, W.; Lee, S.R.; Lee, G.; Choi, S.; Kim, D.Y.; Kim, Y.M.; Kim, H.; Han, S.U. Cytosine deaminase-producing human mesenchymal stem cells mediate an antitumor effect in a mouse xenograft model (2009), J. Gastroenterol. Hepatol., 24, 1393-1400.
[Hall 2011] Hall, R.S.; Fedorov, A.A.; Xu, C.; Fedorov, E.V.; Almo, S.C.; Raushel, F.M. Three-dimensional structure and catalytic mechanism of cytosine deaminase (2011), Biochemistry, 50, 5077-5085.
[Yata 2011] Yata, V.K.; Ghosh, S.S. Synthesis and characterization of a novel chitosan based E. coli cytosine deaminase nanocomposite for potential application in prodrug enzyme therapy (2011), Biotechnol. Lett., 33, 153-157.
[Manta 2014] Manta, B.; Raushel, F.M.; Himo, F. Reaction mechanism of zinc-dependent cytosine deaminase from Escherichia coli: a quantum-chemical study (2014), J. Phys. Chem. B, 118, 5644-5652.
[Mesa-Pereira 2015] Mesa-Pereira, B.; Medina, C.; Camacho, E.; Flores, A.; Santero, E. Improved cytotoxic effects of Salmonella-producing cytosine deaminase in tumour cells (2015), Microb. Biotechnol., 8, 169-176 .
[Shao 2015] Shao, M.; Michno, J.M.; Hotton, S.K.; Blechl, A.; Thomson, J. A bacterial gene codA encoding cytosine deaminase is an effective conditional negative selectable marker in Glycine max (2015), Plant Cell Rep., 34, 1707-1716 .